Category: Diabetic Neuralgia
Organism: Homo sapiens
Source: DisGeNet, disease

Members (14):
CASP3, CAT, CHRM2, GRM5, HGF, INSR, LEPR, MME, MMP2, MMP9, NTF3, SGK1, TGFB1, TLR4